Automatic matches of the figure's words to Homo sapiens gene names (unchecked): IL21R, CD4, STAT3

Caption: (A) In wild-type (WT) mice, MRSA produces SEB, which bridges between T cells and dendritic cells by interacting with TCR and MHCII, leading to the production of IL-21 by CD4+ T cells. IL-21 stimulates neutrophils to release granzymes, with enhanced killing of MRSA. Type I IFN (e.g., produced by dendritic cells, as shown in the cartoon) can also induce granzyme production to promote killing of MRSA, but IL-21 inhibits dendritic cell production of type I IFN. (B) In the absence of either IL-21R or a functional STAT3 signaling response, the IL-21-induced neutrophil granzyme production does not occur. However, IL-21-mediated repression of type I IFN production by dendritic cells also no longer occurs, which leads to enhanced production of type I IFN and hence increased killing of MRSA through this pathway. The functional cross-talk of and relative potency of the IL-21- and type 1 IFN-mediated pathways and levels of each cytokine influence the outcome.
Paper: IL-21/type I interferon interplay regulates neutrophil-dependent innate immune responses to Staphylococcus aureus. Rosanne Spolski, et al. eLife. 2019;8:e45501. PMC6504231, F8
Pathway figure: Functional interplay of IL-21 with type I interferons in the response to MRSA
